Organism: Moorella thermoacetica (strain ATCC 39073 / JCM 9320)

Sub-pathway: AMP from ADP
Step 1 of 1: Adenylate kinase, gene adk (Moth_2439), UniProt Q2RFR8, EC 2.7.4.3
  AMP + ATP = 2 ADP [RHEA:12973]
  Location: Cytoplasm
  Function: Catalyzes the reversible transfer of the terminal phosphate group between ATP and AMP. Plays an important role in cellular energy homeostasis and in adenine nucleotide metabolism.
  Evidence for the pathway: by sequence model

Pathway: AMP biosynthesis via salvage pathway (purine metabolism) in Moorella thermoacetica (strain ATCC 39073 / JCM 9320).
